Aqp6 (MGI:MGI:1341204)
Organism: Mus musculus
Type: Gene Ontology causal activity model

Annotated activities:
- Aqp6 acts causally upstream of or within water transport [PMID 11066060]
- Aqp6 has water channel activity [PMID 11066060]
Other statements:
- Aqp6 (located in plasma membrane) [PMID 11066060]